Pathway figure: Transcription Factors in Long-Term Memory and Synaptic Plasticity
Paper: Transcription Factors in Long-Term Memory and Synaptic Plasticity. Cristina M. Alberini. Physiol Rev. ;89(1):10.1152/physrev.00017.2008. PMC3883056, F6

Caption: A multitude of stimuli and environmental insults including cytokines, stress and growth factors can regulate a considerable number of intracellular processes that critically involve AP-1. The appropriate composition of subunits in the AP-1 dimer is determined by the nature of the extracellular stimulus and by the MAPK signaling pathway that is consequently activated [From Panomics © 2007 ()].
